Kinetic measurements of one enzymatic reaction
Burkholderia xenovorans LB400: acetaldehyde dehydrogenase (acetylating) (EC 1.2.1.10), bphI (P51015), bphJ (Q79AF6), bphI (P51015). Source: Characterization of an aldolase-dehydrogenase complex that exhibits substrate channeling in the polychlorinated biphenyls degradation pathway (PMID 19476337).
  reverse direction; rate law Michaelis-Menten; recombinant; pH 8, 25 °C; kcat 12.9 ± 0.2 s^-1, concentration(Coenzyme A) 0.0001 M, concentration(NADP+) 0.002 M, Km(NADP+) 0.000561 ± 2.1e-05 M, kcat/Km(NADP+) 2.2e+04 ± 1000 M s^-1, concentration(Acetaldehyde) 0.004 M
Clostridium beijerinckii: acetaldehyde dehydrogenase (acetylating) (EC 1.2.1.10).
  forward direction; rate law Ping Pong; pH 6.5; Vmax/Km(NADPH) 0.001417 l g^-1 s^-1, concentration(unknown compound) 0.021 mg/ml, Km(NADPH) 0.000206 M, Vmax 2.9e-07 mol s^-1 g^-1, Vmax/Km(Acetyl-CoA) 0.01483 l g^-1 s^-1, Km(Acetyl-CoA) 1.96e-05 M

Reaction: H+ + NADPH + Acetyl-CoA <-> NADP+ + Coenzyme A + Acetaldehyde (SABIO-RK)